DNA-containing-abasic-Sites (cpd26908) in ModelSEED biochemistry

formula C15H22O20P4R4, charge -4; SMILES *OP(=O)([O-])OC[C@H]1O[C@@H](*)C[C@@H]1OP(=O)([O-])OC[C@H]1O[C@@H](O)C[C@@H]1OP(=O)([O-])OC[C@H]1O[C@@H](*)C[C@@H]1OP(=O)([O-])O*

Synonyms: DNA containing an apurinic/apyrimidinic site; a DNA containing an AP site; a DNA containing an abasic site; a DNA containing an apurinic/apyrimidinic site; an AP (apurinic or apyrimidinic) site

MetaCyc DNA-containing-abasic-Sites

Formed in:
- H2O + DNA-With-Pyrimidine-Dimers <=> DNA-containing-abasic-Sites (rxn18016, EC 3.2.2.17)
- H2O + DNA-with-mismatch <=> Uracil + DNA-containing-abasic-Sites (rxn21350, EC 3.2.2.28)
- H2O + DNA-with-mismatch <=> Thymine + DNA-containing-abasic-Sites (rxn21351, EC 3.2.2.29)
- H2O + DNA containing a base with lesion <=> base with lesion + DNA-containing-abasic-Sites (rxn25993, EC 3.2.2.28)
- H2O + Alkylated-DNAs <=> Alkylated-Bases + DNA-containing-abasic-Sites (rxn41681, EC 3.2.2.21)
- H2O + DNA containing a base with lesion <=> DNA-containing-abasic-Sites + Modified-Bases (rxn46760, EC 3.2.2.28)
- H2O + an N7-methylguanine in DNA <=> H+ + 7-Methylguanine + DNA-containing-abasic-Sites (rxn57421)
- H2O + DNA-Adenines <=> Adenine + DNA-containing-abasic-Sites (rxn59420)
- H2O + DNA-3-methyladenines <=> 3-Methyladenine + DNA-containing-abasic-Sites (rxn60489)
- H2O + DNA-with-Uracils <=> Uracil + DNA-containing-abasic-Sites (rxn60686)
Consumed in:
- DNA-containing-abasic-Sites <=> 2 H+ + 3-terminal-unsaturated-sugars + 5-Phosphopolynucleotides (rxn18958, EC 4.2.99.18)
- DNA-containing-abasic-Sites <=> H+ + 3-terminal-unsaturated-sugars + 5-Phospho-terminated-DNAs (rxn41095, EC 4.2.99.18)
- H2O + DNA-containing-abasic-Sites <=> H+ + 2 Deoxy-Ribonucleoside-Monophosphates (rxn46052, EC 3.1.21.7)
- H2O + DNA-containing-abasic-Sites <=> H+ + 3-Hydroxy-Terminated-DNAs + a 5'-deoxyribose-5-phosphate-[DNA] (rxn59883)